Regulator: CDS1
Type: protein
Organism: Homo sapiens
Identifier: Q92903
Protein name: Phosphatidate cytidylyltransferase 1

Targets:
1. CDS1 up-regulates CDP-diacylglycerol(2-) (small molecule) by chemical modification. PMID 25375833
2. CDS1 down-regulates the quantity of phosphatidic acid (small molecule) by chemical modification. PMID 25375833